GCG: pathway-derived functional interactions
Reactome functional interaction network. Organism: Homo sapiens.

- GCG acts on [catalysis, same complex, shared input] GCGR, GLP1R.
- GCG acts on [catalysis] GNB2, GNB4, GNG10, GNG11, GNG12, GNG3, GNG4, GNG5, GNG7, GNG8.
- GCG acts on and is acted on by [activation, catalysis, same complex, shared input] GNB1.
- GCG acts on and is acted on by [activation, catalysis] GNB3, GNG13.
- GCG acts on and is acted on by [catalysis, same complex, shared input] GNAS, GNG2.
- GCG inhibits (-) [inhibition] GHRL.
- GCG inhibits (-) and is acted on by [activation, inhibition] IGF1.
- GCG is acted on by [activation, same reaction] LEP.
- GCG is acted on by [activation] FFAR1, FFAR4, GNAT3, GPR119, GRP.
- GCG is acted on by [catalysis, shared input] ADORA2B, CYSLTR1, CYSLTR2.
- GCG is acted on by [catalysis] DPP4, PCSK1, SEC11A, SEC11C, SPCS1, SPCS2, SPCS3.
- GCG is acted on by [expression control] EGR1.
- GCG is functionally linked, without direction, to [same complex, shared input] GLP2R, GNA11, GNA14, GNA15, GNAQ.
- GCG is functionally linked, without direction, to [same reaction] GH1, INS.